KCNQ4: pathway-derived functional interactions
Reactome functional interaction network. Organism: Homo sapiens.

KCNQ4 is functionally linked, without direction, to [same complex] KCNAB1, KCNAB2, KCNAB3.